A mathematical model


Rules and equations
- d(v1)/dt = (iapp - (ina(v1, m1, ha) + ikdr(v1, n1) + il(v1)) + eps * (ua1 - v1) / dx - p0 * Isyn(y2, v1)) / C
- d(v2)/dt = (iapp - (ina(v2, m2, hb) + ikdr(v2, n2) + il(v2)) + eps * (ub1 - v2) / dx - p0 * Isyn(y1, v2)) / C
- d(m1)/dt = am(v1) * (1 - m1) - bm(v1) * m1
- d(m2)/dt = am(v2) * (1 - m2) - bm(v2) * m2
- d(n1)/dt = an(v1) * (1 - n1) - bn(v1) * n1
- d(n2)/dt = an(v2) * (1 - n2) - bn(v2) * n2
- d(ha)/dt = ah(v1) * (1 - ha) - bh(v1) * ha
- d(hb)/dt = ah(v2) * (1 - hb) - bh(v2) * hb
- d(x1)/dt = (-x1 + 0.5 * (1 + tanh((v1 - thresh) / 3))) / taur
- d(x2)/dt = (-x2 + 0.5 * (1 + tanh((v2 - thresh) / 3))) / taur
- d(y1)/dt = (-y1 + x1) / taud
- d(y2)/dt = (-y2 + x2) / taud
- d(ua1)/dt = ((lambda / dx)^2 * (ua2 - 2 * ua1 + v1) - Ild(ua1) - Ih(ua1, ha1) - p1 * Isyn(y2, ua1) / gld) / tau
- d(ub1)/dt = ((lambda / dx)^2 * (ub2 - 2 * ub1 + v2) - Ild(ub1) - Ih(ub1, hb1) - p1 * Isyn(y1, ub1) / gld) / tau
- (variable not named in the file) = amphi * (v - amhalf) / (1 - exp((-(v - amhalf)) / amwidth))
- (variable not named in the file) = bmphi * (v - bmhalf) / (exp((v - bmhalf) / bmwidth) - 1)
- (variable not named in the file) = ahphi * exp((-(v - ahhalf)) / ahwidth)
- (variable not named in the file) = bhphi / (1 + exp((-(v - bhhalf)) / bhwidth))
- (variable not named in the file) = anphi * (v - anhalf) / (1 - exp((-(v - anhalf)) / anwidth))
- (variable not named in the file) = bnphi * exp((-(v - bnhalf)) / bnwidth)
- (variable not named in the file) = gsyn * y * (V - Esyn)
- (variable not named in the file) = gna * m^3 * h * (v - Vna)
- (variable not named in the file) = gkdr * n^4 * (v - Vk)
- (variable not named in the file) = gl * (v - Vl)
- (variable not named in the file) = 1 / (1 + exp((V - Vh) / Vsh))
- (variable not named in the file) = V - Vl
- (variable not named in the file) = gh * y * (V - Vrh) / gld
- ua51 = (c1 + b1 * ua50 / dx) / (a1 + b1 / dx)
- ub51 = (c1 + b1 * ub50 / dx) / (a1 + b1 / dx)

Functions
- max(x, y) = {x if x > y; otherwise y}
- min(x, y) = {x if x < y; otherwise y}
- heav(x) = {0 if x < 0; 1 if x > 0}

Parameters
gl = 0.2; gkdr = 80; gna = 80; iapp = 0.67; C = 1; amphi = 0.32; amhalf = -54; amwidth = 4; bmphi = 0.28; bmhalf = -27; bmwidth = 5; ahphi = 0.128
ahhalf = -50; ahwidth = 18; bhphi = 4; bhhalf = -27; bhwidth = 5; anphi = 0.032; anhalf = -52; anwidth = 5; bnphi = 0.5; bnhalf = -57; bnwidth = 40; taur = 1
taud = 3; thresh = -30; gsyn = 1; Esyn = 0; x1 = 0; y1 = 0; x2 = 0; y2 = 0; Vna = 50; Vk = -100; Vl = -67; Vh = -65
Vrh = -40; Vsh = 6; gld = 0.1; gh = 0.02; tauh = 400; lambda = 1; tau = 10; dx = 0.1; c1 = 0; a1 = 0; b1 = 1; c0 = 0
a0 = 0; b0 = 1; eps = 0.025; v1; v2; m1; m2; n1; n2; ha; hb; ua1
ub1

This is TypeISomaCablePairFig4.ode (SBML model, repository matthiaskoenig/sbmlutils).



XPP model
This model was converted from XPP ode format to SBML using sbmlutils-0.1.5a6.
# Ermentrout 1998 type I oscillator
p gl=.2,gkdr=80,gna=80 p iapp=0.67 p C=1.
p amphi=.32,amhalf=-54,amwidth=4 p bmphi=.28,bmhalf=-27,bmwidth=5 p ahphi=.128,ahhalf=-50,ahwidth=18 p bhphi=4,bhhalf=-27,bhwidth=5 p anphi=.032,anhalf=-52,anwidth=5 p bnphi=.5,bnhalf=-57,bnwidth=40
# functions am(v)=amphi*(v-amhalf)/(1-exp(-(v-amhalf)/amwidth)) bm(v)=bmphi*(v-bmhalf)/(exp((v-bmhalf)/bmwidth)-1) ah(v)=ahphi*exp(-(v-ahhalf)/ahwidth) bh(v)=bhphi/(1+exp(-(v-bhhalf)/bhwidth)) an(v)=anphi*(v-anhalf)/(1-exp(-(v-anhalf)/anwidth)) bn(v)=bnphi*exp(-(v-bnhalf)/bnwidth) Isyn(y,V)=gsyn*y*(V-Esyn)
#currents ina(v,m,h)=gna*m^3*h*(v-Vna) ikdr(v,n)=gkdr*n^4*(v-Vk) il(v)=gl*(v-Vl)
#diff. equ.
v1'=(iapp-(ina(v1,m1,ha)+ikdr(v1,n1)+il(v1))+eps*(ua1-v1)/dx-p0*Isyn(y2,v1))/C v2'=(iapp-(ina(v2,m2,hb)+ikdr(v2,n2)+il(v2))+eps*(ub1-v2)/dx-p0*Isyn(y1,v2))/C m1'=am(v1)*(1-m1)-bm(v1)*m1 m2'=am(v2)*(1-m2)-bm(v2)*m2 n1'=an(v1)*(1-n1)-bn(v1)*n1 n2'=an(v2)*(1-n2)-bn(v2)*n2 ha'=ah(v1)*(1-ha)-bh(v1)*ha hb'=ah(v2)*(1-hb)-bh(v2)*hb
## synapse par taur=1,taud=3,thresh=-30, gsyn=1 Esyn=0 x1'=(-x1+.5*(1+tanh((v1-thresh)/3.0)))/taur x2'=(-x2+.5*(1+tanh((v2-thresh)/3.0)))/taur y1'=(-y1+x1)/taud y2'=(-y2+x2)/taud init x1=0,y1=0,x2=0,y2=0
par Vna=50,Vk=-100,Vl=-67,Vh=-65,Vrh=-40,Vsh=6,gld=0.1,gh=0.02,tauh=400
hinf(V)=1/(1+exp((V-Vh)/Vsh)) Ild(V)=V-Vl Ih(V,y)=gh*y*(V-Vrh)/gld
ha[1..50]'=(hinf(ua[j])-ha[j])/tauh hb[1..50]'=(hinf(ub[j])-hb[j])/tauh
# cable equation
p p[0..50]=0
ua1'=((lambda/dx)^2*(ua2-2*ua1+v1)-Ild(ua1)-Ih(ua1,ha1)-p1*Isyn(y2,ua1)/gld)/tau ua[2..50]'= ((lambda/dx)^2*(ua[j+1]-2*ua[j]+ua[j-1])-Ild(ua[j])-Ih(ua[j],ha[j])-p[j]*Isyn(y2,ua[j])/gld)/tau ua51=(c1+b1*ua50/dx)/(a1+b1/dx)
ub1'=((lambda/dx)^2*(ub2-2*ub1+v2)-Ild(ub1)-Ih(ub1,hb1)-p1*Isyn(y1,ub1)/gld)/tau ub[2..50]'= ((lambda/dx)^2*(ub[j+1]-2*ub[j]+ub[j-1])-Ild(ub[j])-Ih(ub[j],hb[j])-p[j]*Isyn(y1,ub[j])/gld)/tau ub51=(c1+b1*ub50/dx)/(a1+b1/dx)
par lambda=1,tau=10,dx=.1,c1=0,a1=0,b1=1,c0=0,a0=0,b0=1,eps=.025 @ total=1000,dt=.05,xlo=0,xhi=1000,ylo=-100,yhi=50,bounds=1e6
i ua[1..50]=-60 i ha[1..50]=.1 i ub[1..50]=-60 i hb[1..50]=.1
d
This file has been produced by sbmlutils.
Copyright © 2017 Matthias Koenig
Redistribution and use of any part of this model, with or without modification, are permitted provided that the following conditions are met:
Redistributions of this SBML file must retain the above copyright notice, this list of conditions and the following disclaimer.
Redistributions in a different form must reproduce the above copyright notice, this list of conditions and the following disclaimer in the documentation and/or other materials provided with the distribution.